Pathway figure: Signal Exchange through Extracellular Vesicles in Neuromuscular Junction Establishment and Maintenance: From Physiology to Pathology
Paper: PMC6600513
Automatic matches of the figure's words to Homo sapiens gene names (unchecked): AR, APC, MUSK, LRP4, F2
